Sppl2a (MGI:MGI:1913802)
Organism: Mus musculus
Type: Gene Ontology causal activity model

Other statements:
- Sppl2a (located in late endosome membrane (part of fibroblast)) [PMID 21896273]
- Sppl2a (located in lysosomal membrane (part of fibroblast)) [PMID 21896273]